2,2'-dihydroxycanthaxanthin (cpd33956) in ModelSEED biochemistry

formula C40H52O4, charge 0, mass 596.848; SMILES CC1=C(/C=C/C(C)=C/C=C/C(C)=C/C=C/C=C(C)/C=C/C=C(C)/C=C/C2=C(C)C(=O)C[C@H](O)C2(C)C)C(C)(C)[C@@H](O)CC1=O; InChIKey UWWXORBDIRGAHF-VKJKSYSSSA-N

MetaCyc CPD-17661

Formed in:
- NADH + O2 + H+ + 2-hydroxycanthaxanthin => H2O + NAD + 2,2'-dihydroxycanthaxanthin (rxn42043)
- 2 NADH + 2 O2 + 2 H+ + Canthaxanthin => 2 H2O + 2 NAD + 2,2'-dihydroxycanthaxanthin (rxn43842)